MNXR132456: reaction in the MetaNetX namespace

Reaction: Receptor + PACAP27 = Receptor-PACAP27 complex
Not balanced or not checked.

The same reaction in each source database:
- SABIO-RK 13913: Receptor + PACAP27 = Receptor-PACAP27 complex
